1,2-bis(2-aminophenoxy)ethane N,N,N',N'-tetraacetic acid acetoxymethyl ester (part 2 of 2)
Mus musculus, Comparative Toxicogenomics Database, MeSH C070379

- 1,2-bis(2-aminophenoxy)ethane N,N,N',N'-tetraacetic acid acetoxymethyl ester inhibits the reaction [Cadmium Chloride results in increased cleavage of PARP1 protein] (PMID 18850067)
- 1,2-bis(2-aminophenoxy)ethane N,N,N',N'-tetraacetic acid acetoxymethyl ester inhibits the reaction [zinc chloride results in increased expression of PARP1 protein] (PMID 22253048)
- 1,2-bis(2-aminophenoxy)ethane N,N,N',N'-tetraacetic acid acetoxymethyl ester affects the reaction [PDK1 protein affects the abundance of Calcium] (PMID 28887310)
- 1,2-bis(2-aminophenoxy)ethane N,N,N',N'-tetraacetic acid acetoxymethyl ester affects the reaction [PDK1 protein affects the abundance of Cyclic AMP] (PMID 28887310)
- 1,2-bis(2-aminophenoxy)ethane N,N,N',N'-tetraacetic acid acetoxymethyl ester inhibits the reaction [cypermethrin results in increased phosphorylation of and results in increased activity of RAF1 protein] (PMID 29149324)
- 1,2-bis(2-aminophenoxy)ethane N,N,N',N'-tetraacetic acid acetoxymethyl ester inhibits the reaction [perfluorooctane sulfonic acid results in increased phosphorylation of RELA protein] (PMID 34006824)
- 1,2-bis(2-aminophenoxy)ethane N,N,N',N'-tetraacetic acid acetoxymethyl ester inhibits the reaction [tri-o-cresyl phosphate results in increased expression of and results in increased phosphorylation of RIPK1 protein] (PMID 38653376)
- 1,2-bis(2-aminophenoxy)ethane N,N,N',N'-tetraacetic acid acetoxymethyl ester inhibits the reaction [arsenite results in increased phosphorylation of and results in increased activity of RPS6KB1 protein] (PMID 14516795)
- 1,2-bis(2-aminophenoxy)ethane N,N,N',N'-tetraacetic acid acetoxymethyl ester inhibits the reaction [Cadmium Chloride results in increased phosphorylation of RPS6KB1 protein] (PMID 21544200)
- 1,2-bis(2-aminophenoxy)ethane N,N,N',N'-tetraacetic acid acetoxymethyl ester inhibits the reaction [tri-o-cresyl phosphate results in increased expression of SARM1 protein] (PMID 38653376)
- 1,2-bis(2-aminophenoxy)ethane N,N,N',N'-tetraacetic acid acetoxymethyl ester inhibits the reaction [cypermethrin results in increased expression of STAR mRNA] (PMID 28731686, 35931855)
- 1,2-bis(2-aminophenoxy)ethane N,N,N',N'-tetraacetic acid acetoxymethyl ester inhibits the reaction [tri-o-cresyl phosphate results in decreased expression of STMN2 protein] (PMID 38653376)
- 1,2-bis(2-aminophenoxy)ethane N,N,N',N'-tetraacetic acid acetoxymethyl ester inhibits the reaction [Antimycin A results in increased expression of and results in increased secretion of TNF protein] (PMID 21381053)
- 1,2-bis(2-aminophenoxy)ethane N,N,N',N'-tetraacetic acid acetoxymethyl ester inhibits the reaction [perfluorooctane sulfonic acid results in increased expression of TNF mRNA] (PMID 34006824)
- 1,2-bis(2-aminophenoxy)ethane N,N,N',N'-tetraacetic acid acetoxymethyl ester inhibits the reaction [perfluorooctane sulfonic acid results in increased secretion of TNF protein] (PMID 34006824)
- 1,2-bis(2-aminophenoxy)ethane N,N,N',N'-tetraacetic acid acetoxymethyl ester inhibits the reaction [tert-Butylhydroperoxide results in increased secretion of TNF protein] (PMID 17129690, 17369293)
- 1,2-bis(2-aminophenoxy)ethane N,N,N',N'-tetraacetic acid acetoxymethyl ester inhibits the reaction [resiniferatoxin inhibits the reaction [[Sodium Chloride co-treated with benzamil] results in increased activity of TRPV1 protein]] (PMID 19553475)
- 1,2-bis(2-aminophenoxy)ethane N,N,N',N'-tetraacetic acid acetoxymethyl ester promotes the reaction [resiniferatoxin promotes the reaction [[Sodium Chloride co-treated with benzamil] results in increased activity of TRPV1 protein]] (PMID 19553475)
- 1,2-bis(2-aminophenoxy)ethane N,N,N',N'-tetraacetic acid acetoxymethyl ester inhibits the reaction [Cadmium Chloride results in increased expression of VDAC1 mRNA] (PMID 36731763)
- 1,2-bis(2-aminophenoxy)ethane N,N,N',N'-tetraacetic acid acetoxymethyl ester inhibits the reaction [Cadmium Chloride results in increased expression of VDAC1 protein] (PMID 36731763)

Effects on cell and tissue processes:
- 1,2-bis(2-aminophenoxy)ethane N,N,N',N'-tetraacetic acid acetoxymethyl ester inhibits the reaction [ferric ammonium citrate results in increased activation of cysteine-type endopeptidase activity], in Hippocampus, Neurons, Cell Line (PMID 27481217)
- 1,2-bis(2-aminophenoxy)ethane N,N,N',N'-tetraacetic acid acetoxymethyl ester affects the reaction [ITPR3 affects apoptotic process], in Embryonic Structures, Stem Cells (PMID 20075939)
- 1,2-bis(2-aminophenoxy)ethane N,N,N',N'-tetraacetic acid acetoxymethyl ester inhibits the reaction [bisphenol A results in increased apoptotic process], in Hippocampus, Cell Line (PMID 18521933)
- 1,2-bis(2-aminophenoxy)ethane N,N,N',N'-tetraacetic acid acetoxymethyl ester inhibits the reaction [Cadmium Chloride results in increased apoptotic process], in Testis, Cell Line, Transformed (PMID 36731763)
- 1,2-bis(2-aminophenoxy)ethane N,N,N',N'-tetraacetic acid acetoxymethyl ester inhibits the reaction [[S-Nitroso-N-Acetylpenicillamine results in increased abundance of Nitric Oxide] which results in increased apoptotic process], in Insulin-Secreting Cells, Cell Line (PMID 10698259)
- 1,2-bis(2-aminophenoxy)ethane N,N,N',N'-tetraacetic acid acetoxymethyl ester inhibits the reaction [[cupric chloride results in increased autophagosome organization] which results in increased autophagosome], in Dopaminergic Neurons, Cell Line, Transformed (PMID 37981210)
- 1,2-bis(2-aminophenoxy)ethane N,N,N',N'-tetraacetic acid acetoxymethyl ester inhibits the reaction [tri-o-cresyl phosphate results in decreased axonal growth cone], in Brain, Neural Stem Cells (PMID 38653376)
- 1,2-bis(2-aminophenoxy)ethane N,N,N',N'-tetraacetic acid acetoxymethyl ester results in decreased bone mineralization, in Embryo, Mammalian, Stem Cells (PMID 32220932)
- 1,2-bis(2-aminophenoxy)ethane N,N,N',N'-tetraacetic acid acetoxymethyl ester inhibits the reaction [[Cadmium co-treated with TNFSF11 protein co-treated with CSF1R protein] affects calcium ion homeostasis], in Bone Marrow, Monocytes, Cells, Cultured, Intracellular Space (PMID 32522522)
- 1,2-bis(2-aminophenoxy)ethane N,N,N',N'-tetraacetic acid acetoxymethyl ester inhibits the reaction [[cypermethrin affects calcium ion homeostasis] which results in increased abundance of Calcium], in Ovary (PMID 35931855)
- 1,2-bis(2-aminophenoxy)ethane N,N,N',N'-tetraacetic acid acetoxymethyl ester inhibits the reaction [2,2',4,4'-tetrabromodiphenyl ether results in increased cell death], in Cerebellum, Neurons, Cells, Cultured (PMID 26640238)
- 1,2-bis(2-aminophenoxy)ethane N,N,N',N'-tetraacetic acid acetoxymethyl ester inhibits the reaction [Cadmium results in increased cell death], in Cerebral Cortex, Astrocytes, Cells, Cultured (PMID 26248512)
- 1,2-bis(2-aminophenoxy)ethane N,N,N',N'-tetraacetic acid acetoxymethyl ester inhibits the reaction [bisphenol A results in decreased cell growth], in Spermatocytes, Cell Line (PMID 26096086)
- 1,2-bis(2-aminophenoxy)ethane N,N,N',N'-tetraacetic acid acetoxymethyl ester inhibits the reaction [dinitramine results in decreased cell population proliferation], in Sertoli Cells, Cell Line (PMID 33288293)
- 1,2-bis(2-aminophenoxy)ethane N,N,N',N'-tetraacetic acid acetoxymethyl ester inhibits the reaction [Cadmium Chloride affects cellular calcium ion homeostasis], in Testis, Cell Line, Transformed (PMID 36731763)
- 1,2-bis(2-aminophenoxy)ethane N,N,N',N'-tetraacetic acid acetoxymethyl ester inhibits the reaction [[Clioquinol affects cellular calcium ion homeostasis] which results in increased abundance of Calcium], in Hippocampus, Cell Line, Transformed, Intracellular Space (PMID 33511738)
- 1,2-bis(2-aminophenoxy)ethane N,N,N',N'-tetraacetic acid acetoxymethyl ester inhibits the reaction [Zearalenone affects cellular calcium ion homeostasis], in Sertoli Cells, Cell Line, Intracellular Space (PMID 31982503)
- 1,2-bis(2-aminophenoxy)ethane N,N,N',N'-tetraacetic acid acetoxymethyl ester inhibits the reaction [Mefloquine affects chemical synaptic transmission], in Peripheral Nervous System (PMID 16288931)
- 1,2-bis(2-aminophenoxy)ethane N,N,N',N'-tetraacetic acid acetoxymethyl ester inhibits the reaction [[cypermethrin results in increased estrogen secretion] which results in increased secretion of Estradiol], in Ovary (PMID 35931855)
- 1,2-bis(2-aminophenoxy)ethane N,N,N',N'-tetraacetic acid acetoxymethyl ester inhibits the reaction [2,2',4,4'-tetrabromodiphenyl ether results in increased lipid catabolic process], in Cerebellum, Neurons, Cells, Cultured (PMID 26640238)
- 1,2-bis(2-aminophenoxy)ethane N,N,N',N'-tetraacetic acid acetoxymethyl ester inhibits the reaction [Cadmium Chloride results in increased mitochondrial depolarization], in Testis, Cell Line, Transformed, Mitochondria (PMID 36731763)
- 1,2-bis(2-aminophenoxy)ethane N,N,N',N'-tetraacetic acid acetoxymethyl ester inhibits the reaction [ferric ammonium citrate results in increased mitochondrial fragmentation involved in apoptotic process], in Hippocampus, Neurons, Cell Line (PMID 27481217)
- 1,2-bis(2-aminophenoxy)ethane N,N,N',N'-tetraacetic acid acetoxymethyl ester inhibits the reaction [[Cadmium Chloride results in increased abundance of Cadmium] which affects mitochondrion localization], in Cerebral Cortex, Neurons, Cells, Cultured, Mitochondria (PMID 33617915)
- 1,2-bis(2-aminophenoxy)ethane N,N,N',N'-tetraacetic acid acetoxymethyl ester inhibits the reaction [[Cadmium Chloride results in increased abundance of Cadmium] which results in decreased mitochondrion organization], in Cerebral Cortex, Neurons, Cells, Cultured, Mitochondria (PMID 33617915)
- 1,2-bis(2-aminophenoxy)ethane N,N,N',N'-tetraacetic acid acetoxymethyl ester inhibits the reaction [[Clioquinol affects mitotic cell cycle process] which results in increased mitotic S phase], in Hippocampus, Cell Line, Transformed (PMID 33511738)
- 1,2-bis(2-aminophenoxy)ethane N,N,N',N'-tetraacetic acid acetoxymethyl ester inhibits the reaction [[Thapsigargin co-treated with Calcium] results in increased positive regulation of calcineurin-NFAT signaling cascade], in Neural Stem Cells, Cells, Cultured (PMID 24990931)
- 1,2-bis(2-aminophenoxy)ethane N,N,N',N'-tetraacetic acid acetoxymethyl ester inhibits the reaction [cypermethrin results in increased positive regulation of calcium ion transmembrane transport via high voltage-gated calcium channel], in Gonadotrophs, Cell Line (PMID 29149324)
- 1,2-bis(2-aminophenoxy)ethane N,N,N',N'-tetraacetic acid acetoxymethyl ester inhibits the reaction [Arsenic Trioxide results in increased positive regulation of cell death], in Embryo, Mammalian, Fibroblasts, Cells, Cultured (PMID 27638049)
- 1,2-bis(2-aminophenoxy)ethane N,N,N',N'-tetraacetic acid acetoxymethyl ester inhibits the reaction [Hydrogen Peroxide results in increased positive regulation of cell death], in Microglia, Cells, Cultured (PMID 28322340)
- 1,2-bis(2-aminophenoxy)ethane N,N,N',N'-tetraacetic acid acetoxymethyl ester inhibits the reaction [Zinc results in increased positive regulation of cell death], in Microglia, Cells, Cultured (PMID 28322340)
- 1,2-bis(2-aminophenoxy)ethane N,N,N',N'-tetraacetic acid acetoxymethyl ester inhibits the reaction [cypermethrin results in increased positive regulation of cytosolic calcium ion concentration], in Leydig Cells, Cells, Cultured (PMID 28731686)
- 1,2-bis(2-aminophenoxy)ethane N,N,N',N'-tetraacetic acid acetoxymethyl ester inhibits the reaction [cypermethrin results in increased positive regulation of cytosolic calcium ion concentration], in Pituitary Gland, Cells, Cultured (PMID 28731686)
- 1,2-bis(2-aminophenoxy)ethane N,N,N',N'-tetraacetic acid acetoxymethyl ester inhibits the reaction [Hydrogen Peroxide results in increased positive regulation of cytosolic calcium ion concentration], in Microglia, Cells, Cultured (PMID 28322340)
- 1,2-bis(2-aminophenoxy)ethane N,N,N',N'-tetraacetic acid acetoxymethyl ester inhibits the reaction [Zinc results in increased positive regulation of cytosolic calcium ion concentration], in Microglia, Cells, Cultured (PMID 28322340)
- 1,2-bis(2-aminophenoxy)ethane N,N,N',N'-tetraacetic acid acetoxymethyl ester inhibits the reaction [cypermethrin results in increased positive regulation of ERK1 and ERK2 cascade], in Gonadotrophs, Cell Line (PMID 29149324)
- 1,2-bis(2-aminophenoxy)ethane N,N,N',N'-tetraacetic acid acetoxymethyl ester inhibits the reaction [tri-o-cresyl phosphate results in increased positive regulation of necroptotic process], in Brain, Neural Stem Cells, Cell Line, Tumor (PMID 38653376)
- 1,2-bis(2-aminophenoxy)ethane N,N,N',N'-tetraacetic acid acetoxymethyl ester inhibits the reaction [[oxyhyponitrite results in increased abundance of nitroxyl] which results in increased positive regulation of necrotic cell death], in Thymocytes (PMID 11744336)
- 1,2-bis(2-aminophenoxy)ethane N,N,N',N'-tetraacetic acid acetoxymethyl ester inhibits the reaction [ferric ammonium citrate results in increased positive regulation of neuron apoptotic process], in Hippocampus, Neurons, Cell Line (PMID 27481217)
- 1,2-bis(2-aminophenoxy)ethane N,N,N',N'-tetraacetic acid acetoxymethyl ester inhibits the reaction [ferric ammonium citrate results in increased positive regulation of phosphoprotein phosphatase activity], in Hippocampus, Neurons, Cell Line (PMID 27481217)
- 1,2-bis(2-aminophenoxy)ethane N,N,N',N'-tetraacetic acid acetoxymethyl ester inhibits the reaction [Thapsigargin results in increased positive regulation of release of sequestered calcium ion into cytosol], in Neural Stem Cells, Cells, Cultured (PMID 24990931)
- 1,2-bis(2-aminophenoxy)ethane N,N,N',N'-tetraacetic acid acetoxymethyl ester inhibits the reaction [cypermethrin results in increased positive regulation of testosterone secretion], in Leydig Cells, Cells, Cultured (PMID 28731686)
- 1,2-bis(2-aminophenoxy)ethane N,N,N',N'-tetraacetic acid acetoxymethyl ester inhibits the reaction [2,2',4,4'-tetrabromodiphenyl ether results in increased reactive oxygen species biosynthetic process], in Cerebellum, Neurons, Cells, Cultured (PMID 26640238)
- 1,2-bis(2-aminophenoxy)ethane N,N,N',N'-tetraacetic acid acetoxymethyl ester inhibits the reaction [bisphenol A results in increased reactive oxygen species metabolic process], in Hippocampus, Cell Line (PMID 18521933)
- 1,2-bis(2-aminophenoxy)ethane N,N,N',N'-tetraacetic acid acetoxymethyl ester inhibits the reaction [[Cadmium Chloride affects reactive oxygen species metabolic process] which results in increased abundance of Reactive Oxygen Species], in Testis, Cell Line, Transformed (PMID 36731763)
- 1,2-bis(2-aminophenoxy)ethane N,N,N',N'-tetraacetic acid acetoxymethyl ester inhibits the reaction [di-n-butyltin results in increased reactive oxygen species metabolic process], in Microglia, Cell Line (PMID 24631921)
- 1,2-bis(2-aminophenoxy)ethane N,N,N',N'-tetraacetic acid acetoxymethyl ester inhibits the reaction [[Cadmium Chloride results in increased abundance of Cadmium] which affects regulation of mitochondrial membrane potential], in Cerebral Cortex, Neurons, Cells, Cultured, Mitochondria (PMID 33617915)
- 1,2-bis(2-aminophenoxy)ethane N,N,N',N'-tetraacetic acid acetoxymethyl ester inhibits the reaction [bisphenol A results in increased release of cytochrome c from mitochondria], in Spermatocytes, Cell Line (PMID 26096086)
- 1,2-bis(2-aminophenoxy)ethane N,N,N',N'-tetraacetic acid acetoxymethyl ester inhibits the reaction [[Cadmium Chloride results in increased release of cytochrome c from mitochondria] which affects the localization of CYCS protein], in Testis, Cell Line, Transformed (PMID 36731763)
- 1,2-bis(2-aminophenoxy)ethane N,N,N',N'-tetraacetic acid acetoxymethyl ester inhibits the reaction [[Thapsigargin co-treated with Calcium] results in increased store-operated calcium entry], in Neural Stem Cells, Cells, Cultured (PMID 24990931)
- 1,2-bis(2-aminophenoxy)ethane N,N,N',N'-tetraacetic acid acetoxymethyl ester inhibits the reaction [[evodiamine affects urate metabolic process] which results in increased abundance of Uric Acid], in Serum (PMID 38878560)
